MMP11
Organism: Homo sapiens
Identifier: P24347
Protein name: Stromelysin-3

Regulation collected from pathway and interaction resources:
1. Signalling regulators without a cited paper, each inhibits MMP11: MMP17 [Wang]
2. FOSB+JUN complex induces transcription of MMP11 [ExTRI, NTNU.Curated; PMID 11978551]
3. FOSB+JUNB complex induces transcription of MMP11 [ExTRI, NTNU.Curated; PMID 11978551]
4. FOSB+JUND complex induces transcription of MMP11 [ExTRI, NTNU.Curated; PMID 11978551]
5. FOSL1+JUN complex induces transcription of MMP11 [ExTRI, NTNU.Curated; PMID 11978551]
6. FOSL1+JUNB complex induces transcription of MMP11 [ExTRI, NTNU.Curated; PMID 11978551]
7. FOSL1+JUND complex induces transcription of MMP11 [ExTRI, NTNU.Curated; PMID 11978551]
8. FOSL2+JUN complex induces transcription of MMP11 [ExTRI, NTNU.Curated; PMID 11978551]
9. FOSL2+JUNB complex induces transcription of MMP11 [ExTRI, NTNU.Curated; PMID 11978551]
10. FOSL2+JUND complex induces transcription of MMP11 [ExTRI, NTNU.Curated; PMID 11978551]
11. FOS+JUN complex induces transcription of MMP11 [ExTRI, NTNU.Curated; PMID 11978551]
12. FOS+JUNB complex induces transcription of MMP11 [ExTRI, NTNU.Curated; PMID 11978551]
13. FOS+JUND complex induces transcription of MMP11 [ExTRI, NTNU.Curated; PMID 11978551]
14. JUN complex induces transcription of MMP11 [ExTRI, NTNU.Curated; PMID 11978551]
15. JUN (Transcription factor Jun) induces transcription of MMP11 [ExTRI, NTNU.Curated; PMID 11978551]
16. JUNB complex induces transcription of MMP11 [ExTRI, NTNU.Curated; PMID 11978551]
17. JUNB+JUND complex induces transcription of MMP11 [ExTRI, NTNU.Curated; PMID 11978551]
18. JUND complex induces transcription of MMP11 [ExTRI, NTNU.Curated; PMID 11978551]
19. JUN+JUNB complex induces transcription of MMP11 [ExTRI, NTNU.Curated; PMID 11978551]
20. JUN+JUND complex induces transcription of MMP11 [ExTRI, NTNU.Curated; PMID 11978551]
21. SP1 (Transcription factor Sp1) induces transcription of MMP11 [ExTRI, HOCOMOCO, TRRUST, DoRothEA confidence A; PMID 22227581]
22. Transcription factors without a cited paper, each regulates transcription of MMP11: CEBPA [PAZAR, RegNetwork, TRED, DoRothEA confidence A]
23. hsa-miR-139-3p targets the mRNA of MMP11 [miRTarBase; PMID 27355528, 31595150]
24. hsa-miR-125a targets the mRNA of MMP11 [miRTarBase; PMID 22768249]
25. hsa-miR-202-3p targets the mRNA of MMP11 [miRTarBase; PMID 37226011]
26. Binding partners, no direction known: PRPF40A [HPRD, SPIKE; PMID 15231748, 16713569]

Intercellular roles and location: ecm, ecm regulator, extracellular, intracellular, receptor, secreted, secreted enzyme, secreted peptidase